Relations of Homo sapiens SKP1P2 in Comparative Toxicogenomics Database, through Pathway Commons

SKP1P2 is affected by sunitinib [PMID 31533062].